Organism: Homo sapiens

Ligands in cell-cell communication lists:
GAL (Galanin peptides): listed by OmniPath ligrecextra
GALP (Galanin-like peptide): listed by OmniPath ligrecextra
SPX (Spexin): listed by OmniPath ligrecextra

Receptor: GALR2+GPR151